Pathway figure: The MVA pathway for terpenoid backbone biosynthesis in S
Paper: Fungal-fungal interaction between Sanghuangporus vaninii and its endophytic Fusarium solani rewires host secondary metabolism to boost bioactive metabolite production. Yanjun Ma, et al. Microb Cell Fact. 2026;25(NA). PMC13214342, F11

Caption: Schematic of the MVA pathway for terpenoid backbone biosynthesis in S. vaninii MF5 induced by F. solani MF20. Key enzyme genes (arrows) and significantly altered terpenoid metabolites (bars) are shown. Red and blue denote up- and down-regulation, respectively. Schematic of the MVA pathway for terpenoid backbone biosynthesis in S. vaninii MF5 based on KEGG annotation. Key enzyme genes and significantly altered terpenoid metabolites are shown. Red and blue denote up- and down-regulation, respectively (|log2FC| ≥ 1, adjusted p < 0.05 for genes; VIP > 1, p < 0.05, |FC| > 1 for metabolites). Transcriptomic data were obtained from RNA-seq (n = 6 per group). Metabolite data were obtained from LC-MS and GC-MS analyses (n = 6 per group)
